BGCs and biosynthetic pathways of (A) amphichopyrone B (39) and (B) penilactone A (41) and B (42)
Genome mining and biosynthetic pathways of marine-derived fungal bioactive natural products. Caihua Han, et al. Front Microbiol. 2024;15(NA). PMC11669671, F6

The BGCs and biosynthetic pathways of (A) amphichopyrone B (39) and (B) penilactone A (41) and B (42). SAT, starter unit:ACP transacylase; KS, ketosynthase; AT, acyltransferase; ACP, acyl carrier protein; PT, product template; DH, dehydratase; MeT, methyltransferase; ER, enoyl reductase; KR, ketoreductase; TE, thioesterase; A, adenylation; C, condensation; PCP, peptidyl carrier protein

Candidate Homo sapiens genes, from OCR of the figure and alias matching: AMPH, TRA, COCH
